Text mining of the figure suggests these Homo sapiens genes: MTOR, NFKB1, MET, PIK3CA, PIK3CB, PIK3CD, PIK3CG, PIK3R3, PIK3R4, PIK3R5, PIK3R6, PIK3R1, PIK3R2, AKT1, AKT2, AKT3, WNT1, WNT2, WNT2B, WNT3, WNT3A, WNT4, WNT6, WNT7A, WNT7B, WNT8A, WNT8B, WNT9A, WNT9B, WNT10A, WNT10B, WNT11, WNT16, WNT5A, WNT5B, SNAI1, ITK, SLC22A3, BCL2

Caption: Schematic diagram summarizing the underlying mechanism of gigantol inhibiting lung cancer metastatic potential through c-Met suppression and inhibition of the PI3K/AKT signaling pathway
Paper: Analysis of the Protein–Protein Interaction Network Identifying c-Met as a Target of Gigantol in the Suppression of Lung Cancer Metastasis. NITHIKOON AKSORN, et al. Cancer Genomics Proteomics. 2021 May-Jun;18(3):261-272. PMC8126329, F5
Pathway figure: Schematic diagram summarizing the underlying mechanism of gigantol inhibiting lung cancer metastatic potential through c-Met suppression and inhibition of the PI3K/AKT signaling pathway
